Organism: Homo sapiens

Regulation collected from pathway and interaction resources:
1. Signalling regulators without a cited paper, each activates [this gene product]: RAC1 [Cui2007, Wang]
2. Binding partners, no direction known: ABI2 [Cui2007, Wang]; CDC5L [HINT, IntAct, Lit-BM-17; PMID 20176811, 24269683, 24598747, 35271311, 21385873]; [this gene product] [HINT, Lit-BM-17; PMID 24598747]; CWC15 [HINT, IntAct, Lit-BM-17; PMID 20176811, 33961781, 35271311, 22365833, 26186194]; PIR [Cui2007, Wang]; SPP1 [HPRD, SPIKE; PMID 16189514, 16713569]; WASF1 [Cui2007, Wang]; WASF2 [Cui2007, Wang]; WASF3 [Cui2007, Wang]

Intercellular roles and location: intracellular

Target: CTNNBL1
Identifier: Q8WYA6
Protein name: Beta-catenin-like protein 1